Organism: Plasmodium falciparum 3D7
Source: Malaria Parasite Metabolic Pathways (MPMP)

Proteins in the map:
- CDC48 (EC 3.6.4.6): PF3D7_0711000 (AAA family ATPase, CDC48 subfamily)
- DCP protease: PF3D7_1338400 (sprt-like domain-containing protein, putative)
- TLS polymerase (EC 2.7.7.7): PF3D7_0308000 (DNA polymerase delta small subunit, putative); PF3D7_0630300 (DNA polymerase epsilon catalytic subunit A, putative); PF3D7_1017000 (DNA polymerase delta catalytic subunit)

Pathway name: DNA–protein crosslink repair

Category: Genetic Information Processing > Replication
